isobutylparaben
Rattus norvegicus, Comparative Toxicogenomics Database, MeSH C471067

Isobutylparaben binds to protein:
- Esr1, Esr2 (PMID 20132880)
- Ar (PMID 20371976)

Isobutylparaben results in increased expression of mRNA:
- Nr1i2, Nr1i3 (PMID 31472229)
- S100g (PMID 19654335)

Isobutylparaben results in increased expression of protein:
- Pgr (PMID 23211298)
- S100g (PMID 19654335)

Interactions in context:
- Fulvestrant inhibits the reaction [isobutylparaben results in increased expression of PGR protein] (PMID 23211298)
- [isobutylparaben co-treated with bisphenol A] results in increased expression of PGR mRNA (PMID 23211298)
- [isobutylparaben co-treated with bisphenol A] results in increased expression of PGR protein (PMID 23211298)
- Fulvestrant inhibits the reaction [isobutylparaben results in increased expression of S100G protein] (PMID 23211298)
- [isobutylparaben co-treated with bisphenol A] results in increased expression of S100G mRNA (PMID 23211298)
- [isobutylparaben co-treated with bisphenol A] results in increased expression of S100G protein (PMID 23211298)

Effects on cell and tissue processes:
- [isobutylparaben co-treated with bisphenol A] results in increased intracellular estrogen receptor signaling pathway, in Cell Line, Tumor (PMID 23211298)
